Organism: Acinetobacter baumannii (strain AB0057)

Sub-pathway: L-tryptophan from chorismate
Step 4 of 5: Indole-3-glycerol phosphate synthase, gene trpC (AB57_2790), UniProt B7I441, EC 4.1.1.48
  1-(2-carboxyphenylamino)-1-deoxy-D-ribulose 5-phosphate + H(+) = (1S,2R)-1-C-(indol-3-yl)glycerol 3-phosphate + CO2 + H2O [RHEA:23476]
  Evidence for the pathway: by sequence model
Step 5 of 5: Tryptophan synthase alpha chain, gene trpA (AB57_3373), UniProt B7I8K2, EC 4.2.1.20
  (1S,2R)-1-C-(indol-3-yl)glycerol 3-phosphate + L-serine = D-glyceraldehyde 3-phosphate + L-tryptophan + H2O [RHEA:10532]
  Function: The alpha subunit is responsible for the aldol cleavage of indoleglycerol phosphate to indole and glyceraldehyde 3-phosphate.
  Evidence for the pathway: by sequence model

Pathway: L-tryptophan biosynthesis (amino-acid biosynthesis) in Acinetobacter baumannii (strain AB0057).
